Organism: Escherichia coli K-12
Cofactors: 4Fe-4S
EC: 4.2.1.3; 4.2.1.99
Copies in the complex: 2

Function:
Involved in metabolic process. Citrate = isocitrate.

Reactions catalysed:
cis-2-Methylaconitate => Water + Methylisocitric acid

Enzyme or complex: bifunctional aconitate hydratase 2 and 2-methylisocitrate dehydratase (Aconitate hydratase 2, acnB, UniProt P36683)